Schematic representation of CD23-mediated iNOS induction and TNFA production pathway in glial cells
FcεRII/CD23 Is Expressed in Parkinson’s Disease and Induces, In Vitro, Production of Nitric Oxide and Tumor Necrosis Factor-α in Glial Cells. Stéphane Hunot, et al. J Neurosci. 1999 May 1;19(9):3440-3447. PMC6782235, Fig. 7

Schematic representation of CD23-mediated iNOS induction and TNF-α production pathway in glial cells. Pro-inflammatory cytokines, such as IFN-γ, induce the expression of CD23 in glial cells. This effect is potentiated by TNF-α and IL-1β. Triggering of CD23 antigen by an appropriate ligand results in iNOS induction and the subsequent release of NO, which in turn upregulates the production of TNF-α. The NOS inhibitor l-NAME completely inhibits the production of both NO and TNF-α in vitro. This pathways results in an auto-amplification of NO production, which could reach a toxic threshold. NO toxicity would in part involve the formation of peroxynitrite, which has been shown to initiate lipid peroxidation and protein oxidation and inactivation. All of these events could contribute to the death of dopaminergic neurons in PD.

Candidate Homo sapiens genes, from OCR of the figure and alias matching: IL1B, FCER2, TNF
